MNXR165299: sucrose-4-isovalerate-3-decanoyltransferase

Reaction: decanoyl-CoA (MNXM1092836) + 4-(3-methylbutanoyl)sucrose (MNXM683063) = 3-decanoyl-4-(3-methylbutanoyl)sucrose (MNXM683054) + CoA (MNXM727276)
Mass and charge balanced.
Compounds:
- decanoyl-CoA (MNXM1092836; chebi:61430), C31H50N7O17P3S, charge -4, SMILES CCCCCCCCCC(=O)SCCNC(=O)CCNC(=O)[C@H](O)C(C)(C)COP(=O)([O-])OP(=O)([O-])OC[C@H]1O[C@@H](N2C=NC3=C2N=CN=C3N)[C@H](O)[C@@H]1OP(=O)([O-])[O-]
- 4-(3-methylbutanoyl)sucrose (MNXM683063; metacycM:CPD-19018), C17H30O12, charge 0, SMILES CC(C)CC(=O)O[C@H]1[C@H](O)[C@@H](O)[C@@H](O[C@]2(CO)O[C@H](CO)[C@@H](O)[C@@H]2O)O[C@@H]1CO
- 3-decanoyl-4-(3-methylbutanoyl)sucrose (MNXM683054; metacycM:CPD-19026), C27H48O13, charge 0, SMILES CCCCCCCCCC(=O)O[C@@H]1[C@@H](O)[C@@H](O[C@]2(CO)O[C@H](CO)[C@@H](O)[C@@H]2O)O[C@H](CO)[C@H]1OC(=O)CC(C)C
- CoA (MNXM727276; chebi:57287), C21H32N7O16P3S, charge -4, SMILES CC(C)(COP(=O)([O-])OP(=O)([O-])OC[C@H]1O[C@@H](N2C=NC3=C2N=CN=C3N)[C@H](O)[C@@H]1OP(=O)([O-])[O-])[C@@H](O)C(=O)NCCC(=O)NCCS
EC numbers: 2.3.1

The same reaction in each source database:
- MetaCyc RXN18C3-32 (sucrose-4-isovalerate-3-decanoyltransferase): 4-(3-methylbutanoyl)sucrose + decanoyl-CoA => 3-decanoyl-4-(3-methylbutanoyl)sucrose + coenzyme A
